# hsa-miR-200b*
Organism: Homo sapiens
Identifier: MIMAT0004571

Regulation collected from pathway and interaction resources:
- EZH2 (Histone-lysine N-methyltransferase EZH2) represses transcription of hsa-miR-200b* [TransmiR; PMID 25264103, 25542019, 25595591, 25890085, 27272214]
- SP1 (Transcription factor Sp1) inhibits (majority of sources) or activates hsa-miR-200b* [TransmiR; PMID 24627491, 24830600, 27550813]
- ZEB1 (Zinc finger E-box-binding homeobox 1) represses transcription of hsa-miR-200b* [TransmiR; PMID 18829540, 22908280, 25178837]
- GRHL2 (Grainyhead-like protein 2 homolog) induces transcription of hsa-miR-200b* [TransmiR; PMID 26887977, 26933170]
- HDAC1 (Histone deacetylase 1) represses transcription of hsa-miR-200b* [TransmiR; PMID 24830600, 25279705]
- HDAC2 (Histone deacetylase 2) represses transcription of hsa-miR-200b* [TransmiR; PMID 23975430, 24174534]
- SNAI2 (Zinc finger protein SNAI2) represses transcription of hsa-miR-200b* [TransmiR; PMID 22370643, 23447531]
- TP73 (Tumor protein p73) induces transcription of hsa-miR-200b* [TransmiR; PMID 21917857, 25972084]
- ZEB2 (Zinc finger E-box-binding homeobox 2) represses transcription of hsa-miR-200b* [TransmiR; PMID 18829540, 22908280]
- AKT2 (RAC-beta serine/threonine-protein kinase) regulates transcription of hsa-miR-200b* [TransmiR; PMID 22809628]
- ASCL2 (Achaete-scute homolog 2) represses transcription of hsa-miR-200b* [TransmiR; PMID 25371200]
- BMP4 (Bone morphogenetic protein 4) induces transcription of hsa-miR-200b* [TransmiR; PMID 20621051]
- DDX53 (Probable ATP-dependent RNA helicase DDX53) represses transcription of hsa-miR-200b* [TransmiR; PMID 24174534]
- DNMT1 (DNA (cytosine-5)-methyltransferase 1) represses transcription of hsa-miR-200b* [TransmiR; PMID 25595591]
- E2F3 (Transcription factor E2F3) represses transcription of hsa-miR-200b* [TransmiR; PMID 27027446]
- EED (Polycomb protein EED) represses transcription of hsa-miR-200b* [TransmiR; PMID 25264103]
- EGR1 (Early growth response protein 1) regulates transcription of hsa-miR-200b* [TransmiR; PMID 20811575]
- ELK1 (ETS domain-containing protein Elk-1) represses transcription of hsa-miR-200b* [TransmiR; PMID 24072701]
- ETV4 (ETS translocation variant 4) induces transcription of hsa-miR-200b* [TransmiR; PMID 24072701]
- FOXF2 (Forkhead box protein F2) represses transcription of hsa-miR-200b* [TransmiR; PMID 25798833]
- FOXM1 (Forkhead box protein M1) represses transcription of hsa-miR-200b* [TransmiR; PMID 24918286]
- GATA3 (Trans-acting T-cell-specific transcription factor GATA-3) represses transcription of hsa-miR-200b* [TransmiR; PMID 21403400]
- GEMIN2 (Gem-associated protein 2) represses transcription of hsa-miR-200b* [TransmiR; PMID 18829540]
- HDAC4 (Histone deacetylase 4) represses transcription of hsa-miR-200b* [TransmiR; PMID 24830600]
- HNF4A (Hepatocyte nuclear factor 4-alpha) induces transcription of hsa-miR-200b* [TransmiR; PMID 24766136]
- JUN (Transcription factor Jun) represses transcription of hsa-miR-200b* [TransmiR; PMID 27550813]
- KDM5B (Lysine-specific demethylase 5B) represses transcription of hsa-miR-200b* [TransmiR; PMID 23759590]
- KLF4 (Krueppel-like factor 4) induces transcription of hsa-miR-200b* [TransmiR; PMID 26341629]
- KLF5 (Krueppel-like factor 5) induces transcription of hsa-miR-200b* [TransmiR; PMID 24126055]
- MYB (Transcriptional activator Myb) induces transcription of hsa-miR-200b* [TransmiR; PMID 24067373]
- NFKB1 (Nuclear factor NF-kappa-B p105 subunit) induces transcription of hsa-miR-200b* [TransmiR; PMID 23565224]
- PELP1 (Proline-, glutamic acid- and leucine-rich protein 1) represses transcription of hsa-miR-200b* [TransmiR; PMID 23975430]
- RELA (Transcription factor p65) induces transcription of hsa-miR-200b* [TransmiR; PMID 26433127]
- SCAF11 (Protein SCAF11) represses transcription of hsa-miR-200b* [TransmiR; PMID 18829540]
- SIX1 (Homeobox protein SIX1) represses transcription of hsa-miR-200b* [TransmiR; PMID 22286765]
- SMAD3 (SMAD family member 3) induces transcription of hsa-miR-200b* [TransmiR; PMID 22020340]
- SNAI1 (Zinc finger protein SNAI1) represses transcription of hsa-miR-200b* [TransmiR; PMID 25178837]
- TGFB1 (Transforming growth factor beta-1 proprotein) represses transcription of hsa-miR-200b* [TransmiR; PMID 18698484]
- TP53 (Cellular tumor antigen p53) induces transcription of hsa-miR-200b* [TransmiR; PMID 21518799]
- TP63 (Tumor protein 63) induces transcription of hsa-miR-200b* [TransmiR; PMID 21917857]
- TWIST1 (Twist-related protein 1) represses transcription of hsa-miR-200b* [TransmiR; PMID 20473948]